V-FES feline sarcoma viral/V-FPS fujinami avian sarcoma viral oncogene homolog (gene FES, UniProt Q5E9H3, BMDBP01223)

Organism: Bos taurus
Type: enzyme
General function: Involved in ATP binding

Associated metabolites
ADP